Mce-associated membrane protein
KEGG ortholog K18481
Symbol: mas

## Functional classification
  KEGG Orthology (KO) > Brite Hierarchies > Protein families: signaling and cellular processes > Transporters
  Transporters > ABC transporters, prokaryotic type > Saccharide, polyol, and lipid transporters > Mce system transporter

## Genes in model organisms
  Mycobacterium tuberculosis H37Rv: Rv0175, Rv0176, Rv0177, Rv0178, Rv1362c, Rv1363c, Rv1972, Rv1973, Rv2390c, Rv3492c, Rv3493c

## Cross-references
  TC: 3.A.1.27.4 3.A.1.27.5

## References
  Mohn WW et al. The actinobacterial mce4 locus encodes a steroid transporter. J Biol Chem 283:35368-74 (2008) PMID:18955493
  Joshi SM et al. Characterization of mycobacterial virulence genes through genetic interaction mapping. Proc Natl Acad Sci U S A 103:11760-5 (2006) PMID:16868085
  Casali N and Riley LW. A phylogenomic analysis of the Actinomycetales mce operons. BMC Genomics 8:60 (2007) PMID:17324287
